MNXR164206: reaction in the MetaNetX namespace

Reaction: 2,3,5,7-Tetrabromobenzofuro[3,2-b]pyrrole + H(+) + bromide = pentabromopseudilin
Mass and charge balanced.

The same reaction in each source database:
- MetaCyc RXN-19102: pentabromopseudilin => 2,3,5,7-tetrabromobenzofuro[3,2-b]pyrrole + bromide
- ModelSEED rxn41884: pentabromopseudilin = H+ + HBr + 2,3,5,7-tetrabromobenzofuro[3,2-b]pyrrole
